Kynurenine formamidase (AFMID, UniProt Q63HM1)

Organism: Homo sapiens
EC: 3.5.1.9

Function
Catalyzes the hydrolysis of N-formyl-L-kynurenine to L-kynurenine, the second step in the kynurenine pathway of tryptophan degradation. Kynurenine may be further oxidized to nicotinic acid, NAD(H) and NADP(H). Required for elimination of toxic metabolites (By similarity).

Reactions catalysed
N'-Formylkynurenine + Water => L-Kynurenine + Formic acid
Formylanthranilic acid + Water => 2-Aminobenzoic acid + Formic acid
5-Hydroxy-N-formylkynurenine + Water => 5-Hydroxykynurenine + Formic acid